A human disease entry

[Genes]
  TMPRSS15 (transmembrane serine protease 15)

The disease described above: Enterokinase deficiency
KEGG disease H00988
Also called: Enteropeptidase deficiency
Category: Inherited metabolic disorder

Enterokinase deficiency is autosomal recessive defect leading to severe failure to thrive. Enterokinase is a serine protease of the intestinal brush border in the proximal small intestine. It activates the pancreatic proenzyme trypsinogen, which releases active digestive enzymes.

[Classification]
  Human diseases in ICD-11 classification > 13 Diseases of the digestive system > Diseases of small intestine > DA96  Intestinal malabsorption or protein-losing enteropathy

[Cross-references]
  ICD-11: DA96.0.Y
  MeSH: C562649
  OMIM: 226200

[References]
  Holzinger A et al. Mutations in the proenteropeptidase gene are the molecular cause of congenital enteropeptidase deficiency. Am J Hum Genet 70:20-5 (2002) doi:10.1086/338456
